Proposed Ca2+/CPK signaling regulating PT growth
The Role of Calcium/Calcium-Dependent Protein Kinases Signal Pathway in Pollen Tube Growth. Hao Yang, et al. Front Plant Sci. 2021;12:633293. PMC7985351, Figure 3

The proposed Ca2+/CPK signaling regulating PT growth. On the plasmalemma of the PT, calcium entry mainly occurs through three different channels: the stretch-activated Ca2+ channels (SACs), the cyclic nucleotide gated channels (CNGCs), and the glutamate receptor-related channels (GLRs). CNGCs become activated by the binding of adenosine 3', 5'-cyclic monophosphate (cAMP), which are produced by adenylate cyclases (ACs) and inhibited by calmodulin (CaM) binding. Moreover, MLO5/9 can recruit the CNGC18 with asymmetric distribution and result in a change in PT growth direction. The SACs are located at the extreme apex of the tube in response to the deformation of the plasma membrane caused by growth. GLRs as a ligand Ca2+ gated channel are transported, targeted, and activated by CORNICHON HOMOLOG (CNIH) proteins. Some other Ca2+ channels located on the organelle membrane are also involved in fine-tuning of the cytoplasmic Ca2+ concentration and affecting the PT growth, such as mitochondrial calcium uniporters (MCUs) and Ca2+-ATPases (ACAs). Ca2+ signals are perceived by CPKs that decode the information presented in specific Ca2+ signatures and regulate PT growth. In Arabidopsis, the Ca2+/AtCPK11 signal pathway phosphorylates AtCPK24, which will further phosphorylate the K+ influx channel SPIK, resulting in the inhibition of PT elongation. The Ca2+/AtCPK2/10 signal pathway phosphorylates the anion channel SLAH3 and some ALMTs to export anion at the PT tip. Ca2+/AtCPK17/34 can promote pollen tip growth and tropism. The Ca2+/AtCPK34 signal pathway can phosphorylate pollen-specific aquaporins NIP4;1 and NIP4;2 to ensure pollen germination and PT growth. In maize, Ca2+/ZmCPK20 positively regulates PT growth, while Ca2+/ZmCPK32 negatively regulates PT growth. In petunias, PiCPK2 can interact with the small CDPK-interacting protein 1 PiSCP1 to affect PT growth, presumably by mediating peroxisome function, while PiCPK1, which is localized in the plasma membrane, can regulate the polarity of PT growth. In rice, Ca2+/OsCPK25/26 can phosphorylate DNA helicase OIP30 in mature pollen. Moreover, the Ca2+/CPK signal may also integrate and coordinate with other signaling systems, such as ROP1 signaling, reactive oxygen species (ROS), and cAMP.

Possible Homo sapiens genes, matched automatically to the figure's text: CAMK2B, CNIH1, SACS
